Organism: Mus musculus
Source: CellChatDB v2

Ligand -> receptor pairs (+ joins subunits):
Adcyap1 -> Adcyap1r1 (secreted signaling; PMID 21350482)

Ligand-side genes: Adcyap1 (Pituitary adenylate cyclase-activating polypeptide)
Receptor genes: Adcyap1r1 (Pituitary adenylate cyclase-activating polypeptide type I receptor)

Signalling family: PACAP signalling